Sperm-egg recognition enabled by spaca6 Drer
Organism: Danio rerio
Type: Gene Ontology causal activity model

Activities:
1. activity of spaca6 [mutant phenotype: PMID 35047514]
   is causally upstream of or within regulation of fusion of sperm to egg plasma membrane [mutant phenotype: PMID 35047514]

2. activity of spaca6 [mutant phenotype: PMID 35047514]
   is causally upstream of or within sperm-egg recognition [mutant phenotype: PMID 35047514]

Gene products: spaca6